Selected ribonucleoprotein assemblies in eukaryotic cells
Bridging technical innovation and computational advances in studies of RNA–protein assemblies. Luca Ducoli, et al. Nat Rev Genet. 2026 Jun;27(6). PMC13246297, F2

a, 5′ capping. RNA processing during early transcription by RNA polymerase II (RNAP II) involves the cap-binding complex (comprised of CBP20 (also known as NCBP2) and CBP80 (also known as NCBP1)), RNAP II, and the recruitment of capping enzymes RNGTT, RAM (also known as RAMAC), RNMT, CMTR1, and CMTR2 to the nascent transcript. b, Ribonucleosomes. Heterogeneous nuclear ribonucleoprotein (HNRNP) complexes package RNA into large RNA–protein assemblies known as ribonucleosomes; these were historically proposed to occur as repeating units of ~700 nucleotides, although recent studies show that periodicity is not general and, instead, the assembly of ribonucleosomes depends on RNA sequence. c, Spliceosome assembly. Co-transcriptional and post-transcriptional assembly of the spliceosome, depicting the sequential binding of small nuclear ribonucleoproteins (snRNPs; U1, U2, U4, U5, and U6) and the role of RNAP II. d, Cleavage and polyadenylation. Cleavage and polyadenylation of the pre-mRNA 3′ end mediated by cleavage stimulation factors (CSTFs), cleavage and polyadenylation specificity factors (CPSFs), and poly(A) polymerase (PAP), followed by association of poly(A) binding protein nuclear 1 (PABPN1) with the poly(A) tail. e, The exon-junction complex. The exon-junction complex (EJC) assembles on spliced mRNAs, involving proteins such as RBM8A, MAGOH, and EIF4A3, alongside the cap-binding complex and PABPN1, with subsequent recruitment of the transcription-export (TREX) complex — including ALYREF, the THO complex, and UAP56 — which facilitates mRNA compaction and nuclear export via NXF1–NXT1. N6-methyladenosine (m6A) writers may also be involved. f, Translation initiation. Translation initiation for cytoplasmic mRNAs involves binding of translation initiation factors (EIF4E, EIF4G, EIF4A, and EIF4B) and cytoplasmic poly(A)-binding protein (PABPC1) to EJC-remodeled mRNAs, with recruitment of the 43S pre-initiation complex (including EIF3A) and ribosome assembly. g, Nonsense-mediated decay. The nonsense-mediated mRNA decay (NMD) pathway is triggered by premature stop codons through stepwise assembly of the SURF and DECID complexes. Key factors include UPF proteins (UPF1, UPF2, and UPF3), SMG proteins, decay complexes (SMG5–SMG7, SMG6, and CCR4–NOT), and ribosome disassembly stages, which facilitate endonucleolytic cleavage and mRNA degradation

Automatic matches of the figure's words to Homo sapiens gene names (unchecked): RNMT, RNGTT, CMTR1, CMTR2, HNRNPC, HNRNPA2B1, HNRNPA1, MAGOH, RBM8A, PABPN1, EIF4E, EIF4B, EIF3A, ALYREF, PABPC1, DHX34, ETF1, UPF1, UPF2, SMG6
